ATRAID (Homo sapiens): relations recorded in Comparative Toxicogenomics Database
Gene-to-gene relations here were derived automatically, often by joining two papers through a shared chemical. They need not mean that one gene acts on the other.

ATRAID has its state changed by AQP7 [PMID 11972053, 32406909]; AQP9 [PMID 11972053, 19341753, 32406909]; AS3MT [PMID 28537708, 32406909]; CTSL [PMID 23968587, 32406909]; GSTO1 [PMID 16930657, 32406909]; PNP [PMID 12928150, 19248796, 32406909]; SLCO1B1 [PMID 16479312, 32406909].
ATRAID is affected by acetylsalicylic acid [PMID 15928584]; aflatoxin B1 [PMID 27153756]; arsenite(3-) [PMID 32406909]; benzo[a]pyrene [PMID 27901495]; chloropicrin [PMID 26352163]; cisplatin [PMID 27392435]; cobalt dichloride [PMID 19376846, 24386269]; copper(II) sulfate [PMID 19549813]; cyclosporin A [PMID 25562108]; deguelin [PMID 33512557]; pyrimidifen [PMID 33512557]; rotenone [PMID 29955902, 33512557]; valproic acid [PMID 23179753, 29154799].
ATRAID is in a complex with G3BP1.